streptothricin F acid (cpd21031) in ModelSEED biochemistry

formula C19H39N8O9, charge 3, mass 520.0; SMILES NC(=O)O[C@@H]1[C@@H](O)[C@@H](NC(=O)C[C@@H]([NH3+])CCC[NH3+])[C@H](NC2=[NH+][C@H](C(=O)[O-])[C@@H]([C@H](O)C[NH3+])N2)O[C@@H]1CO; InChIKey AJUBASUIRHJEOK-AQLSXGMYSA-Q

Synonyms: (2E,4S,5S)-5-[(1R)-2-ammonio-1-hydroxyethyl]-2-{[(2R,3R,4S,5R,6R)-5-(carbamoyloxy)-3-{[(3S)-3,6-diammoniohexanoyl]amino}-4-hydroxy-6-(hydroxymethyl)tetrahydro-2H-pyran-2-yl]iminio}imidazolidine-4-carboxylate; racenomycin-A-acid

KEGG C19786; MetaCyc CPD-12719; ChEBI 60838

Formed in:
- H2O [inside] + ATP [inside] + streptothricin F acid [inside] => ADP [inside] + Phosphate [inside] + H+ [inside] + streptothricin F acid [outside] (rxn18711, EC 3.6.3.44)
Consumed in:
- streptothricin F acid => H2O + Streptothricin F (rxn16500, EC 3.5.2.19)